# plastin-1
KEGG ortholog K17275
Symbol: PLS1

## Diseases
* Deafness, autosomal dominant (H00604)

## Functional classification
* KEGG Orthology (KO) > Brite Hierarchies > Protein families: signaling and cellular processes > Cytoskeleton proteins
* KEGG Orthology (KO) > Brite Hierarchies > Protein families: signaling and cellular processes > Exosome
* Cytoskeleton proteins > Eukaryotic cytoskeleton proteins > Actin filaments / Microfilaments > Actin-binding proteins > Others
* Exosome > Exosomal proteins > Exosomal proteins of microglial cells

## Genes in model organisms
* Homo sapiens (human): PLS1
* Mus musculus (house mouse): Pls1
* Saccharomyces cerevisiae (budding yeast): SAC6
* Arabidopsis thaliana (thale cress): AT2G04750, FIM1, FIM5, AT5G55400
* Rattus norvegicus (rat): Pls1
* Danio rerio (zebrafish): pls1
* Schizosaccharomyces pombe (fission yeast): fim1
* Oryza sativa japonica (Japanese rice): 4329816, 4330541

## References
* Grimm-Gunter EM et al. Plastin 1 binds to keratin and is required for terminal web assembly in the intestinal epithelium. Mol Biol Cell 20:2549-62 (2009) doi:10.1091/mbc.E08-10-1030
